PLCZ1, phospholipase C, zeta 1 (Macaca mulatta)

Lipid-related gene in the LIPID MAPS Proteome Database (LMP014619). Gene ID 703293. UniProt F6XHY0.

Map Location: chromosome:11
EC Number: 3.1.4.11
Catalytic Activity: 1-phosphatidyl-1D-myo-inositol 4,5- bisphosphate + H(2)O = 1D-myo-inositol 1,4,5-trisphosphate + diacylglycerol.
Similarity: Contains 1 C2 domain.
Similarity: Contains 1 EF-hand domain.
Similarity: Contains 1 PI-PLC X-box domain.
Similarity: Contains 1 PI-PLC Y-box domain.
Similarity: Contains C2 domain.
Similarity: Contains Cdomain.
Similarity: Contains PI-PLC X-box domain.
Similarity: Contains PI-PLC Y-box domain.
KEGG pathways: Calcium signaling pathway; Inositol phosphate metabolism; Inositol phosphate metabolism, PI=> PIP2 => Ins(1,4,5)P3 => Ins(1,3,4,5)P4; Metabolic pathways; Oocyte meiosis; Phosphatidylinositol signaling system; Thyroid hormone signaling pathway
GO function: calcium ion binding (IEA); phosphatidylinositol phospholipase C activity (IEA); signal transducer activity (IEA)
GO process: calcium ion transport (IEA); egg activation (IEA); intracellular signal transduction (IEA); lipid catabolic process (IEA)
GO component: cytosol (IEA)
Domains: 1-phosphatidylinositol 4,5-bisphosphate phosphodiesterase zeta-1; C2 domain; EF-hand domain; EF-hand domain pair; PLC-like phosphodiesterase, TIM beta/alpha-barrel domain; Phosphoinositide phospholipase C family; Phospholipase C, phosphatidylinositol-specific , X domain; Phospholipase C, phosphatidylinositol-specific, Y domain; Phospholipase C, phosphoinositol-specific, EF-hand-like